Caption: Schematic of octanoate oxidation in liver and muscles. Speculative metabolic pathway for octanoate oxidation in liver and muscles (cardiac and skeletal). Dietary-free octanoate reaches the liver through the portal circulation where liver, but not muscle, can activate free octanoate within the mitochondria via medium-chain acyl-CoA synthetases (ACSM). Muscles and liver mitochondria metabolize octanoylcarnitine as a product of peroxisomal oxidation. The enzyme that converts octanoylcarnitine back to octanoyl-CoA in the mitochondria is not CPT2 but could be carnitine O-octanoyltransferase (CrOT). Octanoyl-CoA enters mitochondrial oxidation through medium-chain acyl-CoA dehydrogenase (MCAD) and can be oxidized for energy production in liver and muscles or can be used for ketone body production in liver. β-Oxi, beta-oxidation; Carn, free carnitine; CoA, coenzyme A; TCA, tricarboxylic acid cycle; VLCFA, very long chain fatty acid. Created with BioRender.com.
Paper: Octanoate is differentially metabolized in liver and muscle and fails to rescue cardiomyopathy in CPT2 deficiency. Andrea S. Pereyra, et al. J Lipid Res. 2021;62:100069. PMC8082564, F7
Pathway figure: Octanoate is differentially metabolized in liver and muscle and fails to rescue cardiomyopathy in CPT2 deficiency
